Operon: csrC
Species: Escherichia coli K-12 MG1655
Database: RegulonDB 14.5
Location: 4051036-4051281, forward strand
Promoter sequences: the transcription start is the capital letter

Genes in order:
1. csrC (b4457): small regulatory RNA CsrC

Transcription units:
- csrC, from promoter csrCp, start 0 from csrC, sequence atgtgcaaatactgatggcggttgattgtttgtttaaagcaaaggcgtaaagtagcacccAtagagcgaggacgctaacag; activated by UvrY-phosphorylated, ppGpp, DksA, DksA-ppGpp; repressed by CRP-cyclic-AMP; ends at a mapped terminator. Strong evidence, PMID 11448770, 12694612, 17064377, 27551019.
